Riboflavin biosynthesis in Arthrobacter sp. (strain FB24)

Class: Cofactor biosynthesis

Sub-pathway: riboflavin from 2-hydroxy-3-oxobutyl phosphate and 5-amino-6-(D-ribitylamino)uracil
Step 1 of 2: 6,7-dimethyl-8-ribityllumazine synthase, gene ribH (Arth_1678), UniProt A0JVK2, EC 2.5.1.78
  (2S)-2-hydroxy-3-oxobutyl phosphate + 5-amino-6-(D-ribitylamino)uracil = 6,7-dimethyl-8-(1-D-ribityl)lumazine + phosphate + 2 H2O + H(+) [RHEA:26152]
  Evidence for the pathway: by sequence model
